An enzyme

Reaction
  Cleavage at paired basic residues in certain prohormones, either between them, or on the carboxyl side

This enzyme is pro-opiomelanocortin converting enzyme.
EC 3.4.23.17
Class: Hydrolases > Acting on peptide bonds (peptidases) > Aspartic endopeptidases
Also called: prohormone converting enzyme; pro-opiomelanocortin-converting enzyme; proopiomelanocortin proteinase; PCE

Comment
  A 70 kDa membrane-bound enzyme isolated from cattle pituitary secretory vesicle.

History
  EC 3.4.23.17 created 1989 as EC 3.4.99.38, transferred 1992 to EC 3.4.23.17

References
  Loh YP et al. Purification and characterization of a paired basic residue-specific pro-opiomelanocortin converting enzyme from bovine pituitary intermediate lobe secretory vesicles. J Biol Chem 260:7194-205 (1985) PMID:2987247
  Loh YP. Kinetic studies on the processing of human beta-lipotropin by bovine pituitary intermediate lobe pro-opiomelanocortin-converting enzyme. J Biol Chem 261:11949-55 (1986) PMID:3017955
  Estivariz FE et al. Generation of Lys-gamma 3-melanotropin from pro-opiomelanocortin 1-77 by a bovine intermediate lobe secretory vesicle membrane-associated aspartic protease and purified pro-opiomelanocortin converting enzyme. J Biol Chem 264:17796-801 (1989) PMID:2553692
